SynGO synapse annotation of Itgb5
GO-CAM causal activity model. Organism: Mus musculus.
Rationale: ITGB5 was localized in synapses of hippocampal neurons. ITGB5 was enriched in synaptic membrane fractions. 16/01/2018 Pim - Based on the known transmembrane topology of the protein, the "integral component of ... membrane" term was chosen.. Experimental description: Materials and Methods Hippocampal neuron culture, transfection Cultures of hippocampal neurons were prepared from embryonic day 15 (E15) to E16 mouse embryos. Biochemical assays Subcellular fractionation of adult mouse hippocampi was performed as previously described with modification.
Gene products: Itgb5

Annotated activities:
1. activity of Itgb5 [PMID 16467530]
   occurs in: synaptic membrane (part of glutamatergic synapse (part of hippocampal formation)) [PMID 16467530]